Cacna1g (MGI:MGI:1201678)
Organism: Mus musculus
Type: Gene Ontology causal activity model

Annotated activities:
- Cacna1g has low voltage-gated calcium channel activity; occurs in sinoatrial node [PMID 16690884]
- Cacna1g acts causally upstream of or within regulation of atrial cardiac muscle cell membrane depolarization (occurs in sinoatrial node) [PMID 16690884]
- Cacna1g acts causally upstream of or within response to nickel cation [PMID 16690884]
- Cacna1g acts causally upstream of or within regulation of heart rate [PMID 16690884]
- Cacna1g acts causally upstream of or within chemical synaptic transmission (occurs in cerebellar cortex) [PMID 19657020]
- Cacna1g acts causally upstream of or within action potential [PMID 17761775]
- Cacna1g has protein binding; input Cav3; occurs in cardiac muscle cell; occurs in ventricle cardiac muscle [PMID 21084288]
- Cacna1g has voltage-gated calcium channel activity [PMID 11230107]
Other statements:
- Cacna1g (located in plasma membrane (part of sinoatrial node)) [PMID 16690884]
- Cacna1g (located in plasma membrane) [PMID 11230107]